(S)-allantoin degradation in Brucella melitensis biotype 1 (strain ATCC 23456 / CCUG 17765 / NCTC 10094 / 16M)

Class: Nitrogen metabolism

Member: Ureidoglycolate lyase, gene allA (BMEI1430), UniProt Q8YFU0, EC 4.3.2.3
  (S)-ureidoglycolate = urea + glyoxylate [RHEA:11304]
  Cofactors: Ni(2+)
  Function: Catalyzes the catabolism of the allantoin degradation intermediate (S)-ureidoglycolate, generating urea and glyoxylate. Involved in the utilization of allantoin as nitrogen source.
  Evidence for the pathway: by sequence model
